fMet processing
Mus musculus, MitoCarta3.0 (Rath et al. 2021, PMID:33174596)

Parent terms: is a Translation

Members (3):
- Metap1d (methionyl aminopeptidase type 1D (mitochondrial)): (matrix)
- Mtfmt (mitochondrial methionyl-tRNA formyltransferase): (matrix)
- Pdf (peptide deformylase (mitochondrial)): (matrix)
